# Lysozyme C (gene LYZ, UniProt P61626, HMDBP01600, locus 12q15); also called 1,4-beta-N-acetylmuramidase C

Organism: Homo sapiens
Type: enzyme
EC: 3.2.1.17
Location: Secreted
General function: Involved in lysozyme activity
Specific function: Lysozymes have primarily a bacteriolytic function; those in tissues and body fluids are associated with the monocyte- macrophage system and enhance the activity of immunoagents
Domains: Lys (PF00062)

## Associated metabolites
N-Acetyl-D-glucosamine; L-Aspartic acid (PMID 10592235); D-Mannose (PMID 17139284, 17016423, 10592235); Propyl alcohol (PMID 17139284, 17016423, 10592235)

## Gene Ontology
Function: hydrolase activity, acting on glycosyl bonds; hydrolase activity, hydrolyzing o-glycosyl compounds; lysozyme activity; hydrolase activity; catalytic activity
Process: catabolic process; cell wall macromolecule catabolic process; metabolic process

## References
PMID 15489334, PMID 2971592, PMID 3413092, PMID 2829884, PMID 2546758, PMID 5284421, PMID 11946554, PMID 5168859, PMID 11946553, PMID 8503881, PMID 7334520, PMID 6876162, PMID 2061330, PMID 9757091, PMID 2207098, PMID 1794972, PMID 8464497